Caption: A newly-discovered regulatory system between the endocrine and immune systems. Hormone and immune system crosstalk can antagonize the biological functions of hormones and cause endocrine resistance, which ultimately affects human health and well-being. During health, there is an absence of inflammation and an optimal balance of hormones and pro-inflammatory cytokines. The adrenal steroid glucocorticoid hormones act in many peripheral tissues to inhibit synthesis and action of proinflammatory cytokines. This balance is disrupted during inflammatory states in both the periphery and the brain. One mechanism by which this occurs is at the cellular level, whereby proinflammatory cytokines antagonize receptor-signaling pathways in muscle, brain and cancer cells. The body often responds by producing more hormones to overcome this cytokine-induced endocrine resistance. In this way, the endocrine-immune system communication pathway is reciprocal because the rise in concentration of hormones increases the hormone/cytokine ratio. This rise in the amount of hormone relative to cytokine partially overcomes the suppressive actions of both glucocorticoids and proinflammatory cytokines. This scenario even occurs in the brain, as demonstrated by abrogation of TNFα-induced sickness behavior following central administration of IGF-I.
Paper: Protein Hormones and Immunity. Keith W. Kelley, et al. Brain Behav Immun. ;21(4):384-392. PMC1894894, Figure 1
Pathway figure: A newly-discovered regulatory system between the endocrine and immune systems
